CERT1 (collagen, type IV, alpha 3 (Goodpasture antigen) binding protein)
Signalling relations curated in SPIKE. Organism: Homo sapiens.

Interacts with: RTN4 (IP) [PMID 16189514]; CERT1 (Y2H) [PMID 16189514]; CERT1 (Y2H) [PMID 16189514]; RTN3 (IP) [PMID 16189514]; POM121 (IP) [PMID 16189514, 16713569]; CSNK1G2 (IP) [PMID 16189514]; ITGB3BP (IP) [PMID 16189514]